HYAL2 (Homo sapiens): relations recorded in HumanCyc
The pairs below are inferred automatically from reactions and complexes. Any citations are for those, not for the pair itself.

HYAL2 controls consumption of Hyaluronic acid [PMID 15596803]; hyaluronan [PMID 15596803].